Isopenicillin N epimerase (SCATT_56860, UniProt F8JTW7)

Organism: not recorded
Cofactors: Pyridoxal 5'-phosphate

Reactions catalysed
Isopenicillin N <=> Penicillin N
Isopenicillin N <=> Penicillin